Rhoa (ras homolog family member A)
Mus musculus, PhosphoSitePlus regulatory sites

Protein type: G protein; G protein, monomeric; G protein, monomeric, Rho; Motility/polarity/chemotaxis; Oncoprotein
UniProt: Q9QUI0

Modified sites with a known effect (3):
- S26 phosphorylation: TCLLIVFsKDQFPEV | domain Ras | function: activity, inhibited | process: cytoskeletal reorganization; cell motility, inhibited | note: abnormal morphology-neuronal polarity and processes | PMID 24872548
- Y42 phosphorylation: VPTVFENyVADIEVD | domain Ras | function: molecular association, regulation; intracellular localization | process: carcinogenesis, induced; cell motility, induced; cell growth, induced; transcription, induced | protein binding: VAV2 (induced); RhoGDI alpha (disrupted); IKKG (induced) | other binding: DNA (induced) | PMID 28712859; 37722568
- S188 phosphorylation: ARRGKKKsGCLIL__ | function: activity, inhibited | process: transcription, altered; transcription, inhibited | PMID 15102857; 19737918
